Reaction: 4-(hydroxylamino)-N,N-dimethylaniline (MNXM2616) + 1-phenylpropan-1-one (MNXM78231) = N,N-dimethyl-4-nitrosoaniline (MNXM2697) + Phenylpropanol (MNXM75021)
Mass and charge balanced.
Compounds:
- 4-(hydroxylamino)-N,N-dimethylaniline (MNXM2616; chebi:59991), C8H12N2O, charge 0, SMILES CN(C)C1=CC=C(NO)C=C1
- 1-phenylpropan-1-one (MNXM78231; chebi:425902), C9H10O, charge 0, SMILES CCC(=O)C1=CC=CC=C1
- N,N-dimethyl-4-nitrosoaniline (MNXM2697; chebi:59990), C8H10N2O, charge 0, SMILES CN(C)C1=CC=C(N=O)C=C1
- Phenylpropanol (MNXM75021; chebi:31995), C9H12O, charge 0, SMILES CCC(O)C1=CC=CC=C1

The same reaction in each source database:
- SABIO-RK: N,N-Dimethyl-4-nitrosoaniline + 1-Phenylpropan-1-ol = 4-(Hydroxylamino)-N,N-dimethylaniline + 1-Phenylpropan-1-one

Names: alcohol dehydrogenase (nicotinoprotein)
EC numbers: 1.1.99.36 (alcohol dehydrogenase (nicotinoprotein))
Source identifiers: SABIO-RK 14269
MetaNetX MNXR172159
